# C1b-C4a:*-*:C1c+O1a-C1c+O4a; C1c-C1c:*-*:C1b+C1b+O1a-C1b+C4a+O1a
KEGG reaction class RC00396 (atom-type changes at the reaction centre, the different atoms and the matched atoms)

[Substrate-product pairs]
- sn-Glycerol 3-phosphate / D-Glyceraldehyde 3-phosphate

[Reactions]
- sn-Glycerol 3-phosphate + NADP+ <=> D-Glyceraldehyde 3-phosphate + NADPH + H+ (R00845)
